Mycotoxins
Homo sapiens, Comparative Toxicogenomics Database, MeSH D009183

Mycotoxins results in increased expression of mRNA:
- CYP11B2, CYP17A1, CYP19A1, CYP1A1, HSD3B2, MC2R (PMID 23665424)

Mycotoxins results in decreased expression of mRNA:
- NR0B1 (PMID 23665424)

Mycotoxins results in increased expression of protein:
- PGR (PMID 23665424)

Mycotoxins results in decreased activity of protein:
- TOP2A (PMID 26894873)

Interactions in context:
- Fulvestrant inhibits the reaction [Mycotoxins results in increased expression of PGR protein] (PMID 23665424)
- [Mycotoxins co-treated with Oxidants] results in decreased activity of TOP2A protein (PMID 26894873)

Effects on cell and tissue processes:
- [[Mycotoxins co-treated with Oxidants] results in decreased activity of TOP2A protein] which results in increased DNA catabolic process, endonucleolytic (PMID 26894873)
- [Mycotoxins co-treated with Oxidants] results in increased DNA catabolic process, endonucleolytic (PMID 26894873)
- [Mycotoxins results in decreased activity of TOP2A protein] which results in increased DNA catabolic process, endonucleolytic (PMID 26894873)
- Mycotoxins results in increased DNA catabolic process, endonucleolytic (PMID 26894873)
